Glycine (made or released through SLC6A5+SHMT2)
Organism: Homo sapiens

Receptors in cell-cell communication lists:
1. GLRA1+GLRB: listed by CellPhoneDB v5; Signaling by Glycine; ligand-receptor
2. GLRA2 (Glycine receptor subunit alpha-2): listed by CellPhoneDB v5; Signaling by Glycine; ligand-receptor